Schematic representation highlights how miRNAs involved in the metastatic process through modulation of key molecular pathways such as TGFB, PI3K/AKT, Wnt/Beta-catenin, JNK/STAT, and Hippo/YAP, which are vital for cancer cell invasion and migration
MicroRNAs in Hepatocellular Carcinoma Pathogenesis: Insights into Mechanisms and Therapeutic Opportunities. Khadijeh Mahboobnia, et al. Int J Mol Sci. 2024 Sep;25(17). PMC11395074, F4

The schematic representation highlights how miRNAs involved in the metastatic process through modulation of key molecular pathways such as TGFβ, PI3K/AKT, Wnt/β-catenin, JNK/STAT, and Hippo/YAP, which are vital for cancer cell invasion and migration. Abbreviations: SERPINE1—Serpin Family E Member 1; B4GALT3—Beta-1,4 Galactosyltransferase 3; NCOR2—Nuclear Receptor Corepressor 2; NKD1—Naked Cuticle Homolog 1; DKK2—Dickkopf WNT Signaling Pathway Inhibitor 2; SIK1—Salt Inducible Kinase 1; CRKL—Crk-Like protein; NRG1—Neuregulin 1; MTA1—Metastasis-Associated Protein 1; BRF2—RNA Polymerase III Transcription Initiation Factor Subunit. This figure was sourced from BioRender

Candidate Homo sapiens genes, from OCR of the figure and alias matching: NDUFA13, MIR517C, MIR298, SMAD2, KPNA2, CRKL, SP1, MTA1, NRG1, CTNND1, BRF2, NOTCH1, CD82, ERBB2, CTNNB1, SOX4, SMAD3, SMAD7, PTEN, MIR708, SIK1, DKK2, NCOR2, NKD1, AXIN2, STAT3, IL6, SERPINE1, MAP3K2, B4GALT3, ROCK1
